Tbx4 (T-box 4)
Mus musculus, TRRUST v2

Content: regulatory links found by sentence-based text mining and checked by hand

Targets, direction not stated (1):
- Shox2 (SHOX homeobox 2): PMID 24347445
